Reactions with no subsystem in Acinetobacter baumannii AB5075 (part 6 of 6)
Subsystem of Curated model of A. baumannii AB5075 (BioModels MODEL2406250009), a genome-scale metabolic model of Acinetobacter baumannii AB5075. It holds 722 reactions and 348 genes.

- H2O + Phosphatidylglycerol (dihexadec-9-enoyl, n-C16:1) → 1-Acyl-sn-glycero-3-phosphoglycerol (n-C16:1) + H+ + Hexadecenoate (n-C16:1) in the periplasm. Phospholipase A2 (phosphatidylglycerol, n-C16:1) (periplasm), encoded by ABUW_1803. MetaNetX MNXR103007.
- 1-Acyl-sn-glycero-3-phosphoglycerol (n-C16:1) + H2O → Glycerophosphoglycerol + H+ + Hexadecenoate (n-C16:1) in the periplasm. Lysophospholipase L1 (2-acylglycerophosphoglycerol, n-C16:1) (periplasm), encoded by ABUW_2912. MetaNetX MNXR101159.
- 2 Phosphatidylglycerol (dioctadecanoyl, n-C18:0) ⇌ Cardiolipin (tetraoctadecanoyl, n-C18:0) + Glycerol in the periplasm. Cardiolipin synthase (periplasmic, n-C18:0), encoded by ABUW_0503. MetaNetX MNXR96787.
- Cardiolipin (tetraoctadecanoyl, n-C18:0) + H2O → H+ + 1,2-dioctadecanoyl-sn-glycerol 3-phosphate + Phosphatidylglycerol (dioctadecanoyl, n-C18:0) in the periplasm. Cardiolipin hydrolase (periplasm, n-C18:0), no gene assigned. MetaNetX MNXR96779.
- H2O + 1,2-dioctadecanoyl-sn-glycerol 3-phosphate → 1-octadecanoyl-sn-glycerol 3-phosphate + H+ + Octadecanoate (n-C18:0) in the periplasm. Phospholipase A2 (phosphatidate, n-C18:0) (periplasm) (EC 3.1.1.4), encoded by ABUW_1803. MetaNetX MNXR102994.
- 1-octadecanoyl-sn-glycerol 3-phosphate + H2O → Glycerol 3-phosphate + H+ + Octadecanoate (n-C18:0) in the periplasm. Lysophospholipase L1 (2-acylglycerophosphotidate, n-C18:0) (periplasm) (EC 3.1.1.5), encoded by ABUW_2912. MetaNetX MNXR101146.
- H2O + Phosphatidylglycerol (dioctadecanoyl, n-C18:0) → 2-Acyl-sn-glycero-3-phosphoglycerol (n-C18:0) + H+ + Octadecanoate (n-C18:0) in the periplasm. Phospholipase A1 (phosphatidylglycerol, n-C18:0) (periplasm), encoded by ABUW_1803. MetaNetX MNXR102986.
- H2O + Phosphatidylglycerol (dioctadecanoyl, n-C18:0) → 1-Acyl-sn-glycero-3-phosphoglycerol (n-C18:0) + H+ + Octadecanoate (n-C18:0) in the periplasm. Phospholipase A2 (phosphatidylglycerol, n-C18:0) (periplasm), encoded by ABUW_1803. MetaNetX MNXR103008.
- 1-Acyl-sn-glycero-3-phosphoglycerol (n-C18:0) + H2O → Glycerophosphoglycerol + H+ + Octadecanoate (n-C18:0) in the periplasm. Lysophospholipase L1 (2-acylglycerophosphoglycerol, n-C18:0) (periplasm), encoded by ABUW_2912. MetaNetX MNXR101160.
- 2 Phosphatidylglycerol (dioctadec-11-enoyl, n-C18:1) ⇌ Cardiolipin (tetraoctadec-11-enoyl, n-C18:1) + Glycerol in the periplasm. Cardiolipin synthase (periplasmic, n-C18:1), encoded by ABUW_0503. MetaNetX MNXR96788.
- Cardiolipin (tetraoctadec-11-enoyl, n-C18:1) + H2O → H+ + 1,2-dioctadec-11-enoyl-sn-glycerol 3-phosphate + Phosphatidylglycerol (dioctadec-11-enoyl, n-C18:1) in the periplasm. Cardiolipin hydrolase (periplasm, n-C18:1), no gene assigned. MetaNetX MNXR96780.
- H2O + 1,2-dioctadec-11-enoyl-sn-glycerol 3-phosphate → 1-octadec-11-enoyl-sn-glycerol 3-phosphate + H+ + Octadecenoate (n-C18:1) in the periplasm. Phospholipase A2 (phosphatidate, n-C18:1) (periplasm), encoded by ABUW_1803. MetaNetX MNXR102995.
- 1-octadec-11-enoyl-sn-glycerol 3-phosphate + H2O → Glycerol 3-phosphate + H+ + Octadecenoate (n-C18:1) in the periplasm. Lysophospholipase L1 (2-acylglycerophosphotidate, n-C18:1) (periplasm), encoded by ABUW_2912. MetaNetX MNXR101147.
- H2O + Phosphatidylglycerol (dioctadec-11-enoyl, n-C18:1) → 2-Acyl-sn-glycero-3-phosphoglycerol (n-C18:1) + H+ + Octadecenoate (n-C18:1) in the periplasm. Phospholipase A1 (phosphatidylglycerol, n-C18:1) (periplasm), encoded by ABUW_1803. MetaNetX MNXR102987.
- H2O + Phosphatidylglycerol (dioctadec-11-enoyl, n-C18:1) → 1-Acyl-sn-glycero-3-phosphoglycerol (n-C18:1) + H+ + Octadecenoate (n-C18:1) in the periplasm. Phospholipase A2 (phosphatidylglycerol, n-C18:1) (periplasm), encoded by ABUW_1803. MetaNetX MNXR103009.
- 1-Acyl-sn-glycero-3-phosphoglycerol (n-C18:1) + H2O → Glycerophosphoglycerol + H+ + Octadecenoate (n-C18:1) in the periplasm. Lysophospholipase L1 (2-acylglycerophosphoglycerol, n-C18:1) (periplasm), encoded by ABUW_2912. MetaNetX MNXR101161.
- H2O + Phosphatidylglycerophosphate (ditetradecanoyl, n-C14:0) → Phosphatidylglycerol (ditetradecanoyl, n-C14:0) + Phosphate in the periplasm. Phosphatidylglycerol phosphate phosphatase (periplasm, n-C14:0), encoded by ABUW_0091. MetaNetX MNXR102561.
- H2O + Phosphatidylglycerophosphate (ditetradec-7-enoyl, n-C14:1) → Phosphatidylglycerol (ditetradec-7-enoyl, n-C14:1) + Phosphate in the periplasm. Phosphatidylglycerol phosphate phosphatase (periplasm, n-C14:1), encoded by ABUW_0091. MetaNetX MNXR102562.
- H2O + Phosphatidylglycerophosphate (dihexadecanoyl, n-C16:0) → Phosphatidylglycerol (dihexadecanoyl, n-C16:0) + Phosphate in the periplasm. Phosphatidylglycerol phosphate phosphatase (periplasm, n-C16:0) (EC 3.1.3.27), encoded by ABUW_0091. MetaNetX MNXR102563.
- H2O + Phosphatidylglycerophosphate (dihexadec-9-enoyl, n-C16:1) → Phosphatidylglycerol (dihexadec-9-enoyl, n-C16:1) + Phosphate in the periplasm. Phosphatidylglycerol phosphate phosphatase (periplasm, n-C16:1) (EC 3.1.3.27), encoded by ABUW_0091. MetaNetX MNXR102565.
- H2O + Phosphatidylglycerophosphate (dioctadecanoyl, n-C18:0) → Phosphatidylglycerol (dioctadecanoyl, n-C18:0) + Phosphate in the periplasm. Phosphatidylglycerol phosphate phosphatase (periplasm, n-C18:0) (EC 3.1.3.27), encoded by ABUW_0091. MetaNetX MNXR102566.
- H2O + Phosphatidylglycerophosphate (dioctadec-11-enoyl, n-C18:1) → Phosphatidylglycerol (dioctadec-11-enoyl, n-C18:1) + Phosphate in the periplasm. Phosphatidylglycerol phosphate phosphatase (periplasm, n-C18:1) (EC 3.1.3.27), encoded by ABUW_0091. MetaNetX MNXR102567.
- H2O + Phosphatidylethanolamine (didodecanoyl, n-C12:0) → 2-Acyl-sn-glycero-3-phosphoethanolamine (n-C12:0) + Dodecanoate (n-C12:0) + H+ in the periplasm. Phospholipase A1 (phosphatidylethanolamine, n-C12:0) (periplasm), encoded by ABUW_1803. MetaNetX MNXR102974.
- H2O + Phosphatidylethanolamine (ditetradecanoyl, n-C14:0) → 2-Acyl-sn-glycero-3-phosphoethanolamine (n-C14:0) + H+ + Tetradecanoate (n-C14:0) in the periplasm. Phospholipase A1 (phosphatidylethanolamine, n-C14:0) (periplasm), encoded by ABUW_1803. MetaNetX MNXR102975.
- H2O + Phosphatidylethanolamine (ditetradec-7-enoyl, n-C14:1) → 2-Acyl-sn-glycero-3-phosphoethanolamine (n-C14:1) + H+ + Tetradecenoate (n-C14:1) in the periplasm. Phospholipase A1 (phosphatidylethanolamine, n-C14:1) (periplasm), encoded by ABUW_1803. MetaNetX MNXR102976.
- H2O + Phosphatidylethanolamine (dihexadecanoyl, n-C16:0) → 2-Acyl-sn-glycero-3-phosphoethanolamine (n-C16:0) + H+ + Hexadecanoate (n-C16:0) in the periplasm. Phospholipase A1 (phosphatidylethanolamine, n-C16:0) (periplasm) (EC 3.1.1.32), encoded by ABUW_1803. MetaNetX MNXR102977.
- H2O + Phosphatidylethanolamine (dihexadec-9enoyl, n-C16:1) → 2-Acyl-sn-glycero-3-phosphoethanolamine (n-C16:1) + H+ + Hexadecenoate (n-C16:1) in the periplasm. Phospholipase A1 (phosphatidylethanolamine, n-C16:1) (periplasm), encoded by ABUW_1803. MetaNetX MNXR102978.
- H2O + Phosphatidylethanolamine (dioctadecanoyl, n-C18:0) → 2-Acyl-sn-glycero-3-phosphoethanolamine (n-C18:0) + H+ + Octadecanoate (n-C18:0) in the periplasm. Phospholipase A1 (phosphatidylethanolamine, n-C18:0) (periplasm) (EC 3.1.1.32), encoded by ABUW_1803. MetaNetX MNXR102979.
- H2O + Phosphatidylethanolamine (dioctadec-11-enoyl, n-C18:1) → 2-Acyl-sn-glycero-3-phosphoethanolamine (n-C18:1) + H+ + Octadecenoate (n-C18:1) in the periplasm. Phospholipase A1 (phosphatidylethanolamine, n-C18:1) (periplasm), encoded by ABUW_1803. MetaNetX MNXR102980.
- H2O + 1,2-didodecanoyl-sn-glycerol 3-phosphate → 1-dodecanoyl-sn-glycerol 3-phosphate + Dodecanoate (n-C12:0) + H+ in the periplasm. Phospholipase A2 (phosphatidate, n-C12:0) (periplasm) (EC 3.1.1.4), encoded by ABUW_1803. MetaNetX MNXR102989.
- 1-dodecanoyl-sn-glycerol 3-phosphate + H2O → Dodecanoate (n-C12:0) + Glycerol 3-phosphate + H+ in the periplasm. Lysophospholipase L1 (2-acylglycerophosphotidate, n-C12:0) (periplasm) (EC 3.1.1.5), encoded by ABUW_2912. MetaNetX MNXR101141.
- H2O + Phosphatidylethanolamine (didodecanoyl, n-C12:0) → 1-Acyl-sn-glycero-3-phosphoethanolamine (n-C12:0) + Dodecanoate (n-C12:0) + H+ in the periplasm. Phospholipase A2 (phosphatidylethanolamine, n-C12:0) (periplasm), encoded by ABUW_1803. MetaNetX MNXR102996.
- 1-Acyl-sn-glycero-3-phosphoethanolamine (n-C12:0) + H2O → Dodecanoate (n-C12:0) + Sn-Glycero-3-phosphoethanolamine + H+ in the periplasm. Lysophospholipase L1 (2-acylglycerophosphoethanolamine, n-C12:0) (periplasm), encoded by ABUW_2912. MetaNetX MNXR101148.
- H2O + Phosphatidylethanolamine (ditetradecanoyl, n-C14:0) → 1-Acyl-sn-glycero-3-phosphoethanolamine (n-C14:0) + H+ + Tetradecanoate (n-C14:0) in the periplasm. Phospholipase A2 (phosphatidylethanolamine, n-C14:0) (periplasm), encoded by ABUW_1803. MetaNetX MNXR102997.
- 1-Acyl-sn-glycero-3-phosphoethanolamine (n-C14:0) + H2O → Sn-Glycero-3-phosphoethanolamine + H+ + Tetradecanoate (n-C14:0) in the periplasm. Lysophospholipase L1 (2-acylglycerophosphoethanolamine, n-C14:0) (periplasm), encoded by ABUW_2912. MetaNetX MNXR101149.
- H2O + Phosphatidylethanolamine (ditetradec-7-enoyl, n-C14:1) → 1-Acyl-sn-glycero-3-phosphoethanolamine (n-C14:1) + H+ + Tetradecenoate (n-C14:1) in the periplasm. Phospholipase A2 (phosphatidylethanolamine, n-C14:1) (periplasm), encoded by ABUW_1803. MetaNetX MNXR102998.
- 1-Acyl-sn-glycero-3-phosphoethanolamine (n-C14:1) + H2O → Sn-Glycero-3-phosphoethanolamine + H+ + Tetradecenoate (n-C14:1) in the periplasm. Lysophospholipase L1 (2-acylglycerophosphoethanolamine, n-C14:1) (periplasm), encoded by ABUW_2912. MetaNetX MNXR101150.
- H2O + Phosphatidylethanolamine (dihexadecanoyl, n-C16:0) → 1-Acyl-sn-glycero-3-phosphoethanolamine (n-C16:0) + H+ + Hexadecanoate (n-C16:0) in the periplasm. Phospholipase A2 (phosphatidylethanolamine, n-C16:0) (periplasm), encoded by ABUW_1803. MetaNetX MNXR102999.
- 1-Acyl-sn-glycero-3-phosphoethanolamine (n-C16:0) + H2O → Sn-Glycero-3-phosphoethanolamine + H+ + Hexadecanoate (n-C16:0) in the periplasm. Lysophospholipase L1 (2-acylglycerophosphoethanolamine, n-C16:0) (periplasm), encoded by ABUW_2912. Rhea 40891, 40892; MetaNetX MNXR101151.
- H2O + Phosphatidylethanolamine (dihexadec-9enoyl, n-C16:1) → 1-Acyl-sn-glycero-3-phosphoethanolamine (n-C16:1) + H+ + Hexadecenoate (n-C16:1) in the periplasm. Phospholipase A2 (phosphatidylethanolamine, n-C16:1) (periplasm), encoded by ABUW_1803. MetaNetX MNXR103000.
- 1-Acyl-sn-glycero-3-phosphoethanolamine (n-C16:1) + H2O → Sn-Glycero-3-phosphoethanolamine + H+ + Hexadecenoate (n-C16:1) in the periplasm. Lysophospholipase L1 (2-acylglycerophosphoethanolamine, n-C16:1) (periplasm), encoded by ABUW_2912. MetaNetX MNXR101152.
- H2O + Phosphatidylethanolamine (dioctadecanoyl, n-C18:0) → 1-Acyl-sn-glycero-3-phosphoethanolamine (n-C18:0) + H+ + Octadecanoate (n-C18:0) in the periplasm. Phospholipase A2 (phosphatidylethanolamine, n-C18:0) (periplasm), encoded by ABUW_1803. MetaNetX MNXR143296.
- 1-Acyl-sn-glycero-3-phosphoethanolamine (n-C18:0) + H2O → Sn-Glycero-3-phosphoethanolamine + H+ + Octadecanoate (n-C18:0) in the periplasm. Lysophospholipase L1 (2-acylglycerophosphoethanolamine, n-C18:0) (periplasm), encoded by ABUW_2912. MetaNetX MNXR143196.
- H2O + Phosphatidylethanolamine (dioctadec-11-enoyl, n-C18:1) → 1-Acyl-sn-glycero-3-phosphoethanolamine (n-C18:1) + H+ + Octadecenoate (n-C18:1) in the periplasm. Phospholipase A2 (phosphatidylethanolamine, n-C18:1) (periplasm), encoded by ABUW_1803. MetaNetX MNXR103002.
- 1-Acyl-sn-glycero-3-phosphoethanolamine (n-C18:1) + H2O → Sn-Glycero-3-phosphoethanolamine + H+ + Octadecenoate (n-C18:1) in the periplasm. Lysophospholipase L1 (2-acylglycerophosphoethanolamine, n-C18:1) (periplasm), encoded by ABUW_2912. MetaNetX MNXR101154.
- Nicotinamide adenine dinucleotide - reduced + Peroxyaminoacrylate → 3-Aminoacrylate + H2O + Nicotinamide adenine dinucleotide in the cytosol. Peroxyaminoacrylate reductase, encoded by ABUW_0308. MetaNetX MNXR103056.
- H2O + Diphosphate → H+ + 2 Phosphate in the cytosol. Inorganic diphosphatase (EC 3.6.1.1), encoded by ABUW_3300 or ABUW_1130 or ABUW_3686. Rhea 24576, 24577; KEGG R00004; MetaNetX MNXR100808.
- ATP + Diphosphate → ADP + Inorganic triphosphate in the cytosol. Polyphosphate kinase, encoded by ABUW_2907 or ABUW_3525.
- H2O + Inorganic triphosphate → H+ + Phosphate + Diphosphate in the cytosol. Inorganic triphosphatase (EC 3.6.1.25), encoded by ABUW_1130. Rhea 14157, 14158; KEGG R00138; MetaNetX MNXR103069.
- ATP + Phosphate → ADP + Diphosphate in the cytosol. Polyphosphate kinase, encoded by ABUW_3525.
- 2 Hydrogen peroxide + Pyridoxamine → 2 H2O + Ammonium + 0.5 O2 + Pyridoxal in the cytosol. Pyridoxal oxidase (EC 1.4.3.5), encoded by ABUW_0164. MetaNetX MNXR103365.
- H+ + Nicotinamide adenine dinucleotide - reduced + O2 + Uracil → Nicotinamide adenine dinucleotide + Ureidoacrylate peracid in the cytosol. Pyrimidine oxygenase, encoded by ABUW_3196 or (ABUW_2385 and ABUW_3196). MetaNetX MNXR103383.
- 2 O2 + Ubiquinol-8 → 2 H+ + 2 Superoxide anion + Ubiquinone-8 in the cytosol. Quinol monooxygenase (Ubiquinol-8), encoded by ABUW_0334. Rhea 29175, 29176; MetaNetX MNXR103392.
- H+ + Nicotinamide adenine dinucleotide phosphate - reduced + Ubiquinone → Nicotinamide adenine dinucleotide phosphate + Ubiquinol in the cytosol. QRr, encoded by ABUW_0731. MetaNetX MNXR143329.
- H2O + S-Ribosyl-L-homocysteine → L-Homocysteine + D-Ribose in the cytosol. 5 deoxyribos 5 ylhomocysteinase (EC 4.4.1.21), no gene assigned. MetaNetX MNXR104027.
- L-Homocysteine + S-Methyl-L-methionine → H+ + 2 L-Methionine in the cytosol. Homocysteine Methyltransferase (EC 2.1.1.10), encoded by ABUW_2975. Rhea 26337, 26338; KEGG R11063; MetaNetX MNXR100578.
- H2O + Salicin 6-phosphate → D-Glucose 6-phosphate + 2 Hydroxymethyl phenol in the cytosol. Salicin 6 phosphate glucohydrolase (EC 3.2.1.86), no gene assigned. MetaNetX MNXR95104.
- D-Serine → Ammonium + Pyruvate in the cytosol. D-serine deaminase (EC 4.3.1.18), encoded by ABUW_2924.
- L-Homoserine + O-Phospho-L-serine → O-Phospho-L-homoserine + L-Serine in the cytosol. Phosphoserine:homoserine phosphotransferase, encoded by ABUW_1750. MetaNetX MNXR104599.
- L-Serine → H+ + Pyruvate + Ammonia in the cytosol. SER AL (EC 4.3.1.19), encoded by ABUW_1806.
- ATP + H+ + L-Serine ⇌ Diphosphate + L-seryl-AMP in the cytosol. (L-seryl)adenylate synthase, encoded by ABUW_0932 or ABUW_3770. Rhea 28570, 28571; MetaNetX MNXR104332.
- 3 (2,3-Dihydroxybenzoyl)adenylate + 3 L-seryl-AMP → 6 AMP + Enterochelin + 9 H+ in the cytosol. Enterochelin synthase, encoded by ABUW_1187. Rhea 28566, 28567; MetaNetX MNXR97933.
- L-Serine → Ammonium + Pyruvate in the cytosol. L-serine deaminase (EC 4.3.1.19), encoded by ABUW_0706 or ABUW_2537.
- Flavin adenine dinucleotide reduced + Ubiquinone-8 → Flavin adenine dinucleotide oxidized + Ubiquinol-8 in the cytosol. Succinate dehyrdogenase, encoded by ABUW_0870 and ABUW_0868 and ABUW_0871. MetaNetX MNXR104630.
- Trans-Dec-2-enoyl-[acyl-carrier protein] ⇌ Cis-dec-3-enoyl-[acyl-carrier protein] (n-C10:1) in the cytosol. Trans-2-decenoyl-ACP isomerase, no gene assigned. MetaNetX MNXR104659.
- Cis-dec-3-enoyl-[acyl-carrier protein] (n-C10:1) + H+ + Malonyl-[acyl-carrier protein] → 3-oxo-cis-dodec-5-enoyl-[acyl-carrier protein] + Acyl carrier protein + CO2 in the cytosol. 3-oxoacyl-[acyl-carrier-protein] synthase (n-C12:1) (EC 2.3.1.41), encoded by ABUW_2717 or ABUW_3065. MetaNetX MNXR94956.
- 3-oxo-cis-dodec-5-enoyl-[acyl-carrier protein] + H+ + Nicotinamide adenine dinucleotide phosphate - reduced → (R)-3-hydroxy-cis-dodec-5-enoyl-[acyl-carrier protein] + Nicotinamide adenine dinucleotide phosphate in the cytosol. 3-oxoacyl-[acyl-carrier-protein] reductase (n-C12:1) (EC 1.1.1.100), encoded by ABUW_2930 or ABUW_1967 or ABUW_1863 or ABUW_2413 or ABUW_3108. MetaNetX MNXR94943.
- (R)-3-hydroxy-cis-dodec-5-enoyl-[acyl-carrier protein] → H2O + Trans-3-cis-5-dodecenoyl-[acyl-carrier protein] in the cytosol. 3-hydroxyacyl-[acyl-carrier-protein] dehydratase (n-C12:1) (EC 4.2.1.61), encoded by ABUW_1744. MetaNetX MNXR94878.
- H+ + Nicotinamide adenine dinucleotide - reduced + Trans-3-cis-5-dodecenoyl-[acyl-carrier protein] → Cis-dodec-5-enoyl-[acyl-carrier protein] (n-C12:1) + Nicotinamide adenine dinucleotide in the cytosol. Enoyl-[acyl-carrier-protein] reductase (NADH) (n-C12:1) (EC 1.3.1.9), encoded by ABUW_2474 or ABUW_3365. MetaNetX MNXR97849.
- Cis-dodec-5-enoyl-[acyl-carrier protein] (n-C12:1) + H+ + Malonyl-[acyl-carrier protein] → 3-oxo-cis-myristol-7-eoyl-[acyl-carrier protein] + Acyl carrier protein + CO2 in the cytosol. 3-oxoacyl-[acyl-carrier-protein] synthase (n-C14:1) (EC 2.3.1.41), encoded by ABUW_2717 or ABUW_3065. MetaNetX MNXR94958.
- 3-oxo-cis-myristol-7-eoyl-[acyl-carrier protein] + H+ + Nicotinamide adenine dinucleotide phosphate - reduced → (R)-3-hydroxy-cis-myristol-7-eoyl-[acyl-carrier protein] + Nicotinamide adenine dinucleotide phosphate in the cytosol. 3-oxoacyl-[acyl-carrier-protein] reductase (n-C14:1) (EC 1.1.1.100), encoded by ABUW_2930 or ABUW_1967 or ABUW_1863 or ABUW_2413 or ABUW_3108. MetaNetX MNXR94945.
- (R)-3-hydroxy-cis-myristol-7-eoyl-[acyl-carrier protein] → H2O + Trans-3-cis-7-myristoleoyl-[acyl-carrier protein] in the cytosol. 3-hydroxyacyl-[acyl-carrier-protein] dehydratase (n-C14:1) (EC 4.2.1.61), encoded by ABUW_1744. MetaNetX MNXR94880.
- H+ + Nicotinamide adenine dinucleotide - reduced + Trans-3-cis-7-myristoleoyl-[acyl-carrier protein] → Nicotinamide adenine dinucleotide + Cis-tetradec-7-enoyl-[acyl-carrier protein] (n-C14:1) in the cytosol. Enoyl-[acyl-carrier-protein] reductase (NADH) (n-C14:1) (EC 1.3.1.9), encoded by ABUW_2474 or ABUW_3365. MetaNetX MNXR97853.
- H+ + Nicotinamide adenine dinucleotide phosphate - reduced + Trans-3-cis-7-myristoleoyl-[acyl-carrier protein] → Nicotinamide adenine dinucleotide phosphate + Cis-tetradec-7-enoyl-[acyl-carrier protein] (n-C14:1) in the cytosol. Enoyl-[acyl-carrier-protein] reductase (NADPH) (n-C14:1) (EC 1.3.1.10), encoded by ABUW_3365. MetaNetX MNXR97854.
- H+ + Nicotinamide adenine dinucleotide phosphate - reduced + Trans-3-cis-5-dodecenoyl-[acyl-carrier protein] → Cis-dodec-5-enoyl-[acyl-carrier protein] (n-C12:1) + Nicotinamide adenine dinucleotide phosphate in the cytosol. Enoyl-[acyl-carrier-protein] reductase (NADPH) (n-C12:1) (EC 1.3.1.10), encoded by ABUW_3365. MetaNetX MNXR97850.
- Hydrogen peroxide + Reduced thioredoxin → 2 H2O + Oxidized thioredoxin in the cytosol. Hydrogen peroxide reductase (thioredoxin) (EC 1.11.1.16, 1.11.1.15), encoded by (ABUW_0517 and ABUW_1009) or ABUW_2719 or ABUW_1009 or ABUW_3729 or (ABUW_1009 and ABUW_3276). MetaNetX MNXR104815.
- 2 H2O + Thiamine diphosphate → H+ + 2 Phosphate + Thiamin in the cytosol. Acidphosphatase (EC 3.1.3.2), no gene assigned. MetaNetX MNXR138860.
- H2O + Thiamin → 4-Amino-5-hydroxymethyl-2-methylpyrimidine + 4-Methyl-5-(2-hydroxyethyl)-thiazole + H+ in the cytosol. Thiaminase (EC 3.5.99.2), encoded by ABUW_0194. MetaNetX MNXR138876.
- L-Allo-threonine → Acetaldehyde + Glycine in the cytosol. L-allo-Threonine Aldolase (EC 4.1.2.5), encoded by ABUW_1333.
- Meso-2,6-Diaminoheptanedioate + ATP + UDP-N-acetylmuramoyl-L-alanyl-D-glutamate → ADP + H+ + Phosphate + UDP-N-acetylmuramoyl-L-alanyl-D-gamma-glutamyl-meso-2,6-diaminopimelate in the cytosol. UDP-N-acetylmuramoyl-L-alanyl-D-glutamyl-meso-2,6-diaminopimelate synthetase (EC 6.3.2.13), encoded by ABUW_0284. MetaNetX MNXR105013.
- 2 H2O + O2 + Urate → Allantoin + CO2 + Hydrogen peroxide in the cytosol. Uricase (EC 1.7.3.3), encoded by ABUW_0130 or (ABUW_0131 and ABUW_0127 and ABUW_2378). Rhea 30651, 30652; MetaNetX MNXR105159.
- Allantoin + H2O → Allantoate + H+ in the cytosol. Allantoinase (EC 3.5.2.5), encoded by ABUW_0132. Rhea 30819, 30820; MetaNetX MNXR95769.
- H+ + Nicotinamide adenine dinucleotide - reduced + O2 + Toluene → H2O + Nicotinamide adenine dinucleotide + Benzyl alcohol in the cytosol. Toluene monooxygenase  pWW0 (EC 1.14.13.-), encoded by ABUW_2195. MetaNetX MNXR105230.
- Ubiquinone-8 + Tricarballylate → Cis-Aconitate + Ubiquinol-8 in the cytosol. Tricarballylate oxidase, no gene assigned. MetaNetX MNXR104737.
- ala_gln + H2O → L-Glutamine + L-Alanine in the cytosol. Alanyl aminopeptidase (ala-gln) (EC 3.4.13.18), encoded by ABUW_2202 or ABUW_1368 or ABUW_1203 or ABUW_1630 or ABUW_3646.
- ala_gly + H2O → Glycine + L-Alanine in the cytosol. Alanyl aminopeptidase (ala-gly) (EC 3.4.13.18), encoded by ABUW_2202 or ABUW_1368 or ABUW_1203 or ABUW_1630 or ABUW_3646.
- ala_his + H2O → L-Histidine + L-Alanine in the cytosol. Alanyl aminopeptidase (ala-his) (EC 3.4.13.18), encoded by ABUW_2202 or ABUW_1368 or ABUW_1203 or ABUW_1630 or ABUW_3646.
- ala_leu + H2O → L-Leucine + L-Alanine in the cytosol. Alanyl aminopeptidase (ala-leu) (EC 3.4.13.18), encoded by ABUW_2202 or ABUW_1368 or ABUW_1203 or ABUW_1630 or ABUW_3646.
- ala_thr + H2O → L-Leucine + L-Threonine in the cytosol. Alanyl aminopeptidase (ala-thr) (EC 3.4.13.18), encoded by ABUW_2202 or ABUW_1368 or ABUW_1203 or ABUW_1630 or ABUW_3646.
- L-Threonine → Acetaldehyde + Glycine in the cytosol. Threonine aldolase (EC 4.1.2.5), encoded by ABUW_1333.
- ATP + H+ + L-Threonine → Diphosphate + (L-Threonyl)adenylate in the cytosol. (L-Threonyl)adenylate synthase, encoded by ABUW_1169.
- gly_asn + H2O → Glycine + L-Asparagine in the cytosol. Alanyl aminopeptidase (gly-asn) (EC 3.4.13.18), encoded by ABUW_2202 or ABUW_1368 or ABUW_1203 or ABUW_1630 or ABUW_3646.
- met_ala + H2O → L-Methionine + L-Alanine in the cytosol. Alanyl aminopeptidase (met-ala) (EC 3.4.13.18), encoded by ABUW_2202 or ABUW_1368 or ABUW_1203 or ABUW_1630 or ABUW_3646.
- Histamine + Nicotinamide adenine dinucleotide phosphate - reduced + O2 → N-Hydroxyarylamine + Nicotinamide adenine dinucleotide phosphate + H2O in the cytosol. Histamine N-monooxygenase, encoded by ABUW_1178.
- Maltose + Maltopentaose → D-Glucose + Maltohexaose in the cytosol. Amylomaltase (maltopentaose) (EC 2.4.1.25), no gene assigned. MetaNetX MNXR95802.
- Maltohexaose + Phosphate ⇌ D-Glucose 1-phosphate + Maltopentaose in the cytosol. Maltodextrin phosphorylase (maltohexaose) (EC 2.4.1.1), no gene assigned. Rhea 29683, 29684; MetaNetX MNXR101633.
- ATP + 0.02 1,2-Diacylglycerol (E.coli) → ADP + H+ + 0.02 Phosphatidate (E.coli) in the cytosol. Diacylglycerol kinase, encoded by ABUW_0919.
- H2O + 0.02 Phosphatidate (E.coli) → Phosphate + 0.02 1,2-Diacylglycerol (E.coli) in the cytosol. Phosphatidate phosphatase, no gene assigned.
- 2,3-Dihydroxybenzoate + ATP + H+ → (2,3-Dihydroxybenzoyl)adenylate + Diphosphate in the cytosol. 2,3-dihydroxybenzoate adenylate synthase (EC 2.7.7.58), encoded by ABUW_1180. Rhea 20229, 20230; KEGG R01504; MetaNetX MNXR97369.
- 2,3-dihydroxybenzoylserine + H2O → 2,3-Dihydroxybenzoate + L-Serine in the cytosol. 2,3-dihydroxybenzoylserine hydrolase, no gene assigned. MetaNetX MNXR97370.
- 2,3-Dihydroxybenzoate + ATP → (2,3-Dihydroxybenzoyl)adenylate + Diphosphate in the cytosol. 2,3-dihydroxybenzoate adenylate synthase (EC 2.7.7.58), encoded by ABUW_1180. Rhea 20229, 20230; KEGG R01504; MetaNetX MNXR97369.
- H+ + Nicotinamide adenine dinucleotide - reduced + 6,7-Dihydrobiopterin → Nicotinamide adenine dinucleotide + Tetrahydrobiopterin in the cytosol. 6,7-dihydropteridine reductase (EC 1.5.1.34), encoded by ABUW_1611. MetaNetX MNXR138238.
- O2 + L-Phenylalanine + Tetrahydrobiopterin → H2O + L-Tyrosine + 6,7-Dihydrobiopterin in the cytosol. L-Phenylalanine,tetrahydrobiopterin:oxygen oxidoreductase (4-hydroxylating) Phenylalanine, tyrosine and tryptophan biosynthesis EC:1.14.16.1 (EC 1.14.16.4), no gene assigned. MetaNetX MNXR138702.
- S-Adenosyl-L-methionine + Nicotinamide adenine dinucleotide phosphate - reduced + L-Tyrosine → P-Cresol + 5'-Deoxyadenosine + Dehydroglycine + H+ + L-Methionine + Nicotinamide adenine dinucleotide phosphate in the cytosol. Tyrosine lyase (EC 4.1.99.19), encoded by ABUW_1372. Rhea 26361, 26362; MetaNetX MNXR104993.
- 2 Fe-enterobactin + Reduced riboflavin → 2 Enterochelin + 2 Fe2+ + 2 H+ + Riboflavin in the cytosol. Fe-enterobactin reduction (Fe(III)-unloading), no gene assigned. MetaNetX MNXR99545.
- H+ + Nicotinamide adenine dinucleotide phosphate - reduced + Riboflavin → Nicotinamide adenine dinucleotide phosphate + Reduced riboflavin in the cytosol. Flavin reductase (EC 1.5.1.41, 1.5.1.30), encoded by ABUW_0940 or ABUW_3843. Rhea 19377, 19378; KEGG R05707; MetaNetX MNXR99601.
- Reduced riboflavin + 2 Salmochelin-S2-Fe-III → 2 Fe2+ + 2 H+ + Riboflavin + 2 Salmochelin-S2 in the cytosol. Salmochelin s2 Fe III reduction and offloading, no gene assigned. MetaNetX MNXR104246.
- H+ + Nicotinamide adenine dinucleotide - reduced + Riboflavin → Nicotinamide adenine dinucleotide + Reduced riboflavin in the cytosol. Flavin reductase (NAD) (EC 1.5.1.41, 1.5.1.36), encoded by ABUW_0940 or ABUW_3843. Rhea 31455, 31456; KEGG R09750; MetaNetX MNXR99602.
- Reduced riboflavin + 2 Salmochelin-S4-Fe-III → 2 Fe2+ + 2 H+ + Riboflavin + 2 Salmochelin-S4 in the cytosol. Salmochelin S4 Fe III reduction Fe III unloading, no gene assigned. MetaNetX MNXR104255.
- H2O + Salmochelin-S2 → Salmochelin-S1 + Salmochelin-SX in the cytosol. Salmochelin s2 hydrolase, no gene assigned. MetaNetX MNXR104250.
- H2O + Salmochelin-S1 → 2,3-dihydroxybenzoylserine + Salmochelin-SX in the cytosol. Salmochelin s1 hydrolase, no gene assigned. MetaNetX MNXR104243.
- 2 Flavodoxin semi oxidized + Nicotinamide adenine dinucleotide phosphate - reduced → 2 Flavodoxin reduced + H+ + Nicotinamide adenine dinucleotide phosphate in the cytosol. Flavodoxin reductase (NADPH), encoded by ABUW_3160. MetaNetX MNXR99599.
- 2-C-methyl-D-erythritol 2,4-cyclodiphosphate + 2 Flavodoxin reduced + H+ → 2 Flavodoxin semi oxidized + 1-hydroxy-2-methyl-2-(E)-butenyl 4-diphosphate + H2O in the cytosol. 2C-methyl-D-erythritol 2,4 cyclodiphosphate dehydratase, encoded by ABUW_3377. MetaNetX MNXR101450.
- ATP + 2 Flavodoxin reduced + 2 H+ → DATP + 2 Flavodoxin semi oxidized + H2O in the cytosol. Ribonucleoside-triphosphate reductase (ATP) (flavodoxin), encoded by ABUW_3160. MetaNetX MNXR104072.
- 2 Flavodoxin reduced + GTP + 2 H+ → DGTP + 2 Flavodoxin semi oxidized + H2O in the cytosol. Ribonucleoside-triphosphate reductase (GTP) (flavodoxin), encoded by ABUW_3160. MetaNetX MNXR104075.
- CTP + 2 Flavodoxin reduced + 2 H+ → DCTP + 2 Flavodoxin semi oxidized + H2O in the cytosol. Ribonucleoside-triphosphate reductase (CTP) (flavodoxin), encoded by ABUW_3160. MetaNetX MNXR104078.
- 2 Flavodoxin reduced + 2 H+ + UTP → DUTP + 2 Flavodoxin semi oxidized + H2O in the cytosol. Ribonucleoside-triphosphate reductase (UTP) (flavodoxin), encoded by ABUW_3160. MetaNetX MNXR104081.
- 3-Oxooctadecanoyl-CoA + H+ + Nicotinamide adenine dinucleotide - reduced ⇌ (S)-3-Hydroxyoctadecanoyl-CoA + Nicotinamide adenine dinucleotide in the cytosol. 3-hydroxyacyl-CoA dehydrogenase (3-oxooctadecanoyl-CoA), peroxisomal (EC 1.1.1.35), encoded by ABUW_2623. MetaNetX MNXR100549.
- (S)-3-Hydroxyoctadecanoyl-CoA + Nicotinamide adenine dinucleotide → 3-Oxooctadecanoyl-CoA + H+ + Nicotinamide adenine dinucleotide - reduced in the cytosol. 3-hydroxyacyl-CoA dehydrogenase (3-oxooctadecanoyl-CoA) (EC 1.1.1.35), encoded by ABUW_0681. MetaNetX MNXR100549.
- H+ + Nitrous oxide + Nicotinamide adenine dinucleotide - reduced → H2O + Nicotinamide adenine dinucleotide + Nitrogen in the cytosol. Nitrous oxide reductase (nadh) (EC 1.7.99.6), no gene assigned. MetaNetX MNXR101796.
- 2 H+ + 2 Nitric oxide + 2 Rubredoxin reduced → H2O + Nitrous oxide + 2 Rubredoxin oxidized in the cytosol. Nitric oxide reductase (rubredoxin), encoded by ABUW_2902. MetaNetX MNXR102003.
- Nicotinamide adenine dinucleotide - reduced + 2 Rubredoxin oxidized → H+ + Nicotinamide adenine dinucleotide + 2 Rubredoxin reduced in the cytosol. Rubredoxin oxidoreductase, encoded by ABUW_2902. MetaNetX MNXR103444.
- 4 H+ + O2 + 4 Rubredoxin reduced → 2 H2O + 4 Rubredoxin oxidized in the cytosol. Rubredoxin oxygen reductase, encoded by ABUW_2902. MetaNetX MNXR104082.